Type: complex
Organism: Homo sapiens

Curated causal relations that act on it:
CYCS (Cytochrome c) up-regulates the activity of [this complex].
  Evidence (PMID 10563795; Homo sapiens): Cytochrome c oxidase catalyzes the reduction of molecular oxygen to water, a process in which four electrons, four protons, and one molecule of oxygen are consumed. The reaction is coupled to the pumping of four additional protons across the membrane. According to the currently accepted concept, the pumping of all four protons occurs after the binding of oxygen to the reduced enzyme and is exclusively coupled to the last two electron transfer steps.

LETM1 (Mitochondrial proton/calcium exchanger protein) up-regulates [this complex] (indirect).
  Evidence (PMID 18628306; Homo sapiens, HeLa cell): LETM1 knockdown obviously reduced the formation of the supercomplexes (Fig. 5C, arrowhead). Complexes I and IV failed to form, and the assembly of complex III was significantly decreased. By contrast, the assembly of complex II (succinate dehydrogenase) and complex V (ATP synthase) – which are not proton pumps – was unaffected.

TIM8A-TIM13 mitochondrial intermembrane space protein transporter complex (complex: TIMM8A, TIMM13) up-regulates the activity of [this complex] by binding.
  Evidence (PMID 37272231; Homo sapiens): We demonstrate that hTim8a and hTim8b function in the assembly of cytochrome c oxidase (Complex IV). Using affinity enrichment mass spectrometry, we define the interaction network of hTim8a, hTim8b and hTim13, identifying subunits and assembly factors of the Complex IV COX2 module. These data suggest that hTim8a and hTim8b function in assembly of Complex IV via interactions with intermediate-assembly subcomplexes. We propose that hTim8-hTim13 complexes are auxiliary assembly factors involved in the formation of the Complex IV S3 subcomplex during assembly of mature Complex IV.

TIM8B-TIM13 mitochondrial intermembrane space protein transporter complex (complex: TIMM13, TIMM8B) up-regulates the activity of [this complex] by binding.
  Evidence (PMID 37272231; Homo sapiens): We demonstrate that hTim8a and hTim8b function in the assembly of cytochrome c oxidase (Complex IV). Using affinity enrichment mass spectrometry, we define the interaction network of hTim8a, hTim8b and hTim13, identifying subunits and assembly factors of the Complex IV COX2 module. These data suggest that hTim8a and hTim8b function in assembly of Complex IV via interactions with intermediate-assembly subcomplexes. We propose that hTim8-hTim13 complexes are auxiliary assembly factors involved in the formation of the Complex IV S3 subcomplex during assembly of mature Complex IV.

Inner_mitochondrial_membrane (complex: phosphatidylethanolamine, cardiolipin, phosphatidylcholine) up-regulates [this complex] by relocalization.
  Evidence (PMID 25627476; Homo sapiens): One of the main functions of the IMM is the housing of proteins that make up the electron transport chain (ETC) which ultimately produces ATP.

MITRAC complex (complex: CMC1, COX14, TIMM21, COA1, COA3) up-regulates the quantity of [this complex] by relocalization.
  Evidence (PMID 23260140): Each association relies on the supply of subunits from either the cytosol or the mitochondrial matrix, suggesting that human TIM21 ushers nuclear-encoded proteins to assembly intermediates. In agreement with this, assembly of the early cytochrome c oxidase subunit COX4-1 requires TIM21, whereas it is dispensable for late-assembling subunits. The finding that TIM21 also interacts with complex I intermediates points to a more general role of TIM21 in respiratory-chain assembly. Furthermore, TIM21 appears to be tightly connected to MITRAC15, which, in contrast to TIM23 and MITRAC12, coimmunoprecipitates with TIM21 under all tested conditions. MITRAC15 associates with MITRAC and is required for complex IV but also complex I assembly.

COX4I1 (Cytochrome c oxidase subunit 4 isoform 1, mitochondrial) is a component of [this complex].
  Evidence (PMID 30030361): Complex IV (EC 1.9.31) or cytochrome c oxidase (COX) catalyses the oxidation of cytochrome c and the reduction of oxygen to water, coupled to proton translocation [108]. Mammalian cIV contains 13 or 14 subunits

COX5A (Cytochrome c oxidase subunit 5A, mitochondrial) is a component of [this complex].
  Evidence (PMID 30030361): Complex IV (EC 1.9.31) or cytochrome c oxidase (COX) catalyses the oxidation of cytochrome c and the reduction of oxygen to water, coupled to proton translocation [108]. Mammalian cIV contains 13 or 14 subunits

COX5B (Cytochrome c oxidase subunit 5B, mitochondrial) is a component of [this complex].
  Evidence (PMID 30030361): Complex IV (EC 1.9.31) or cytochrome c oxidase (COX) catalyses the oxidation of cytochrome c and the reduction of oxygen to water, coupled to proton translocation [108]. Mammalian cIV contains 13 or 14 subunits

COX6A1 (Cytochrome c oxidase subunit 6A1, mitochondrial) is a component of [this complex].
  Evidence (PMID 30030361): Complex IV (EC 1.9.31) or cytochrome c oxidase (COX) catalyses the oxidation of cytochrome c and the reduction of oxygen to water, coupled to proton translocation [108]. Mammalian cIV contains 13 or 14 subunits

COX6B1 (Cytochrome c oxidase subunit 6B1) is a component of [this complex].
  Evidence (PMID 30030361): Complex IV (EC 1.9.31) or cytochrome c oxidase (COX) catalyses the oxidation of cytochrome c and the reduction of oxygen to water, coupled to proton translocation [108]. Mammalian cIV contains 13 or 14 subunits

COX6C (Cytochrome c oxidase subunit 6C) is a component of [this complex].
  Evidence (PMID 30030361): Complex IV (EC 1.9.31) or cytochrome c oxidase (COX) catalyses the oxidation of cytochrome c and the reduction of oxygen to water, coupled to proton translocation [108]. Mammalian cIV contains 13 or 14 subunits

COX7A2 (Cytochrome c oxidase subunit 7A2, mitochondrial) is a component of [this complex].
  Evidence (PMID 30030361): Complex IV (EC 1.9.31) or cytochrome c oxidase (COX) catalyses the oxidation of cytochrome c and the reduction of oxygen to water, coupled to proton translocation [108]. Mammalian cIV contains 13 or 14 subunits

COX7B (Cytochrome c oxidase subunit 7B, mitochondrial) is a component of [this complex].
  Evidence (PMID 30030361): Complex IV (EC 1.9.31) or cytochrome c oxidase (COX) catalyses the oxidation of cytochrome c and the reduction of oxygen to water, coupled to proton translocation [108]. Mammalian cIV contains 13 or 14 subunits

COX7C (Cytochrome c oxidase subunit 7C, mitochondrial) is a component of [this complex].
  Evidence (PMID 30030361): Complex IV (EC 1.9.31) or cytochrome c oxidase (COX) catalyses the oxidation of cytochrome c and the reduction of oxygen to water, coupled to proton translocation [108]. Mammalian cIV contains 13 or 14 subunits

COX8A (Cytochrome c oxidase subunit 8A, mitochondrial) is a component of [this complex].
  Evidence (PMID 30030361): Complex IV (EC 1.9.31) or cytochrome c oxidase (COX) catalyses the oxidation of cytochrome c and the reduction of oxygen to water, coupled to proton translocation [108]. Mammalian cIV contains 13 or 14 subunits

MT-CO1 (Cytochrome c oxidase subunit 1) is a component of [this complex].
  Evidence (PMID 30030361): Complex IV (EC 1.9.31) or cytochrome c oxidase (COX) catalyses the oxidation of cytochrome c and the reduction of oxygen to water, coupled to proton translocation [108]. Mammalian cIV contains 13 or 14 subunits

MT-CO2 (Cytochrome c oxidase subunit 2) is a component of [this complex].
  Evidence (PMID 30030361): Complex IV (EC 1.9.31) or cytochrome c oxidase (COX) catalyses the oxidation of cytochrome c and the reduction of oxygen to water, coupled to proton translocation [108]. Mammalian cIV contains 13 or 14 subunits

MT-CO3 (Cytochrome c oxidase subunit 3) is a component of [this complex].
  Evidence (PMID 30030361): Complex IV (EC 1.9.31) or cytochrome c oxidase (COX) catalyses the oxidation of cytochrome c and the reduction of oxygen to water, coupled to proton translocation [108]. Mammalian cIV contains 13 or 14 subunits

NDUFA4 (Cytochrome c oxidase subunit FA4) is a component of [this complex].
  Evidence (PMID 30030361): Complex IV (EC 1.9.31) or cytochrome c oxidase (COX) catalyses the oxidation of cytochrome c and the reduction of oxygen to water, coupled to proton translocation [108]. Mammalian cIV contains 13 or 14 subunits

Regulated entity: Cytochrome c oxidase-Mitochondrial respiratory chain complex IV
Identifier: SIGNOR-C280
Members: NDUFA4, MT-CO1, MT-CO2, MT-CO3, COX6C, COX8A, COX5B, COX6A1, COX4I1, COX7A2, COX6B1, COX7C, COX5A, COX7B